One subsystem of Smallbone2013 - Yeast metabolic model with linlog rate law (BioModels BIOMD0000000471), a genome-scale metabolic model of Saccharomyces cerevisiae S288C: 11 reactions.
The model assigns no subsystems; reactions are grouped by the KEGG pathway of their KEGG reaction, so a group may be only a fragment of its pathway.

1. 2-aceto-2-hydroxybutanoate synthase
   2-oxobutanoate + pyruvate ⇌ (S)-2-acetyl-2-hydroxybutanoate + CO2  (cell)

2. dihydroxy-acid dehydratase (2,3-dihydroxy-3-methylbutanoate)
   (R)-2,3-dihydroxy-3-methylbutanoate ⇌ 3-methyl-2-oxobutanoate  (cell)

3. 2-isopropylmalate synthase
   3-methyl-2-oxobutanoate + acetyl-CoA ⇌ 2-isopropylmalate + CoA  (cell)

4. 2-isopropylmalate hydratase
   2-isopropylmalate ⇌ 2-isopropylmaleic acid  (cell)

5. 3-isopropylmalate dehydratase
   2-isopropylmaleic acid ⇌ (2R,3S)-3-isopropylmalate  (cell)

6. 3-isopropylmalate dehydrogenase
   (2R,3S)-3-isopropylmalate + NAD ⇌ (2S)-2-isopropyl-3-oxosuccinate + NADH  (cell)

7. 2-oxo-4-methyl-3-carboxypentanoate decarboxylation
   (2S)-2-isopropyl-3-oxosuccinate ⇌ 4-methyl-2-oxopentanoate + CO2  (cell)

8. leucine transaminase
   4-methyl-2-oxopentanoate + L-glutamate ⇌ 2-oxoglutarate + L-leucine  (cell)

9. isoleucine transaminase
   (S)-3-methyl-2-oxopentanoate + L-glutamate ⇌ 2-oxoglutarate + L-isoleucine  (cell)

10. valine transaminase
   3-methyl-2-oxobutanoate + L-glutamate ⇌ 2-oxoglutarate + L-valine  (cell)

11. dihydroxy-acid dehydratase (2,3-dihydroxy-3-methylpentanoate)
   (2R,3R)-2,3-dihydroxy-3-methylpentanoate ⇌ (S)-3-methyl-2-oxopentanoate  (cell)

Subsystem: Valine, leucine and isoleucine biosynthesis